Glycolysis in Variovorax paradoxus (strain S110)

Class: Carbohydrate degradation

Sub-pathway: pyruvate from D-glyceraldehyde 3-phosphate
Step 3 of 5: 2,3-bisphosphoglycerate-dependent phosphoglycerate mutase, gene gpmA (Vapar_4103), UniProt C5CWV9, EC 5.4.2.11
  (2R)-2-phosphoglycerate = (2R)-3-phosphoglycerate [RHEA:15901]
  Evidence for the pathway: by sequence model
Step 4 of 5: Enolase, gene eno (Vapar_3446), UniProt C5CSV6, EC 4.2.1.11
  (2R)-2-phosphoglycerate = phosphoenolpyruvate + H2O [RHEA:10164]
  Cofactors: Mg(2+)
  Location: Cytoplasm. Secreted. Cell surface
  Evidence for the pathway: by sequence model
